Pathway figure: Simplified pathway of de novo sphingolipid synthesis
Paper: De novo Synthesis of Sphingolipids Is Defective in Experimental Models of Huntington's Disease. Alba Di Pardo, et al. Front Neurosci. 2017;11:698. PMC5742211, Figure 1
Automatic matches of the figure's words to Homo sapiens gene names (unchecked): SPHK2, SPHK1, DES

Caption: Simplified pathway of de novo sphingolipid synthesis. Serine palmitoyltransferase (SPT) catalyzes the initial reaction of the de novo biosynthesis of sphingolipids. Dihydrosphingosine (dhSPH) is generated after an intermediate step regulated by 3-keto-dihydrosphingosine reductase (KDS). Successively, dhSph can be either phosphorylated, with the generation of dhSphingosine-1-phosphate (dhS1P) by sphingosine kinase 1 and 2 (SPHK1/2), or acetylated by Ceramide Synthase (CerS) and desaturated by ceramide desaturase (DES) to form Ceramide (Cer). Ceramide may be also generated by both hydrolysis of sphingomyelin and by the salvage pathway.
